Left side:
- 2-acetyl-3,4a,8,10,11,12a-hexahydroxy-1,4,4a,5,12,12a-hexahydrotetracene-1,12-dione [3-acetyl-4a,6,7,9,12a-pentahydroxy-4,5-dioxo-1,4,4a,5,12,12a-hexahydrotetracen-2-olate]: CHEBI:146218; formula C20H15O9, charge -1; SMILES CC(=O)C1=C([O-])CC2(O)Cc3cc4cc(O)cc(O)c4c(O)c3C(=O)C2(O)C1=O
- S-adenosyl-L-methionine [S-adenosyl-L-methionine zwitterion]: CHEBI:59789; formula C15H23N6O5S, charge 1; SMILES C[S+](CC[C@H]([NH3+])C(=O)[O-])C[C@H]1O[C@@H](n2cnc3c(N)ncnc32)[C@H](O)[C@@H]1O
Right side:
- TAN-1612 [TAN-1612(1−)]: CHEBI:146217; formula C21H17O9, charge -1; SMILES COc1cc(O)c2c(O)c3c(cc2c1)CC1(O)CC([O-])=C(C(C)=O)C(=O)C1(O)C3=O
- S-adenosyl-L-homocysteine [S-adenosyl-L-homocysteine zwitterion]: CHEBI:57856; formula C14H20N6O5S, charge 0; SMILES Nc1ncnc2c1ncn2[C@@H]1O[C@H](CSCC[C@H]([NH3+])C(=O)[O-])[C@@H](O)[C@H]1O
- H(+) [hydron]: CHEBI:15378; formula H, charge 1; SMILES [H+]
Reaction SMILES (left to right): CC(=O)C1=C([O-])CC2(O)CC3=CC4=C(C(O)=CC(O)=C4)C(O)=C3C(=O)C2(O)C1=O.C[S+](CC[C@H]([NH3+])C(=O)[O-])C[C@H]1O[C@@H](N2C=NC3=C2N=CN=C3N)[C@H](O)[C@@H]1O>>COC1=CC2=C(C(O)=C1)C(O)=C1C(=O)C3(O)C(=O)C(C(C)=O)=C([O-])CC3(O)CC1=C2.NC1=NC=NC2=C1N=CN2[C@@H]1O[C@H](CSCC[C@H]([NH3+])C(=O)[O-])[C@@H](O)[C@H]1O.[H+]
Status: approved, chemically balanced.

Enzymes curated in Swiss-Prot (2 proteins, 2 organisms):
- Aspergillus niger: adaD, O-methyltransferase adaD (G3KLH3; physiological direction left-to-right; experimental; PMID:21866960)
- Aspergillus niger (strain ATCC MYA-4892 / CBS 513.88 / FGSC A1513): adaD, O-methyltransferase adaD (A2QX25; physiological direction left-to-right; experimental; PMID:21866960)

Literature: PMID:21866960

These participants make up RHEA:64100: 2-acetyl-3,4a,8,10,11,12a-hexahydroxy-1,4,4a,5,12,12a-hexahydrotetracene-1,12-dione + S-adenosyl-L-methionine = TAN-1612 + S-adenosyl-L-homocysteine + H(+)
